Relations of Homo sapiens GOLGA8DP in Comparative Toxicogenomics Database, through Pathway Commons

GOLGA8DP is affected by benzo[a]pyrene [PMID 30157460]; benzo[e]pyrene [PMID 30157460]; methapyrilene [PMID 30157460].